Cacodylic Acid (part 4 of 5)
Mus musculus, Comparative Toxicogenomics Database, MeSH D002101

- [sodium arsenate co-treated with sodium arsenite co-treated with monomethylarsonic acid co-treated with Cacodylic Acid] results in increased expression of MSTO1 mRNA (PMID 34876320)
- [sodium arsenate co-treated with sodium arsenite co-treated with monomethylarsonic acid co-treated with Cacodylic Acid] results in increased expression of MT1 mRNA (PMID 34876320)
- [sodium arsenate co-treated with sodium arsenite co-treated with monomethylarsonic acid co-treated with Cacodylic Acid] results in increased expression of MT4 mRNA (PMID 34876320)
- [sodium arsenate co-treated with sodium arsenite co-treated with monomethylarsonic acid co-treated with Cacodylic Acid] results in decreased expression of MT-RNR1 mRNA (PMID 34876320)
- [sodium arsenate co-treated with sodium arsenite co-treated with monomethylarsonic acid co-treated with Cacodylic Acid] results in decreased expression of MT-RNR2 mRNA (PMID 34876320)
- [sodium arsenate co-treated with sodium arsenite co-treated with monomethylarsonic acid co-treated with Cacodylic Acid] results in increased expression of MVD mRNA (PMID 34876320)
- [sodium arsenate co-treated with sodium arsenite co-treated with monomethylarsonic acid co-treated with Cacodylic Acid] results in increased expression of MVK mRNA (PMID 34876320)
- [sodium arsenate co-treated with sodium arsenite co-treated with monomethylarsonic acid co-treated with Cacodylic Acid] results in decreased expression of MX1 mRNA (PMID 34876320)
- [sodium arsenate co-treated with sodium arsenite co-treated with monomethylarsonic acid co-treated with Cacodylic Acid] results in increased expression of MXD3 mRNA (PMID 34876320)
- [sodium arsenate co-treated with sodium arsenite co-treated with monomethylarsonic acid co-treated with Cacodylic Acid] results in increased expression of MYBL1 mRNA (PMID 34876320)
- [sodium arsenate co-treated with sodium arsenite co-treated with monomethylarsonic acid co-treated with Cacodylic Acid] results in increased expression of MYO1G mRNA (PMID 34876320)
- [sodium arsenate co-treated with sodium arsenite co-treated with monomethylarsonic acid co-treated with Cacodylic Acid] results in decreased expression of MYOT mRNA (PMID 34876320)
- [sodium arsenate co-treated with sodium arsenite co-treated with monomethylarsonic acid co-treated with Cacodylic Acid] results in increased expression of MZB1 mRNA (PMID 34876320)
- [sodium arsenate co-treated with sodium arsenite co-treated with monomethylarsonic acid co-treated with Cacodylic Acid] results in increased expression of NAALADL1 mRNA (PMID 34876320)
- [sodium arsenate co-treated with sodium arsenite co-treated with monomethylarsonic acid co-treated with Cacodylic Acid] results in increased expression of NAPSA mRNA (PMID 34876320)
- [sodium arsenate co-treated with sodium arsenite co-treated with monomethylarsonic acid co-treated with Cacodylic Acid] results in increased expression of NCF1 mRNA (PMID 34876320)
- [sodium arsenate co-treated with sodium arsenite co-treated with monomethylarsonic acid co-treated with Cacodylic Acid] results in increased expression of NCMAP mRNA (PMID 34876320)
- [sodium arsenate co-treated with sodium arsenite co-treated with monomethylarsonic acid co-treated with Cacodylic Acid] results in increased expression of NDRG1 mRNA (PMID 34876320)
- [sodium arsenate co-treated with sodium arsenite co-treated with monomethylarsonic acid co-treated with Cacodylic Acid] results in increased expression of NDST3 mRNA (PMID 34876320)
- [sodium arsenate co-treated with sodium arsenite co-treated with monomethylarsonic acid co-treated with Cacodylic Acid] results in decreased expression of NEAT1 mRNA (PMID 34876320)
- [sodium arsenate co-treated with sodium arsenite co-treated with monomethylarsonic acid co-treated with Cacodylic Acid] results in increased expression of NEB mRNA (PMID 34876320)
- [sodium arsenate co-treated with sodium arsenite co-treated with monomethylarsonic acid co-treated with Cacodylic Acid] results in increased expression of NECTIN1 mRNA (PMID 34876320)
- [sodium arsenate co-treated with sodium arsenite co-treated with monomethylarsonic acid co-treated with Cacodylic Acid] results in decreased expression of NFIL3 mRNA (PMID 34876320)
- [sodium arsenate co-treated with sodium arsenite co-treated with monomethylarsonic acid co-treated with Cacodylic Acid] results in decreased expression of NIBAN3 mRNA (PMID 34876320)
- [sodium arsenate co-treated with sodium arsenite co-treated with monomethylarsonic acid co-treated with Cacodylic Acid] results in increased expression of NIPAL4 mRNA (PMID 34876320)
- [sodium arsenate co-treated with sodium arsenite co-treated with monomethylarsonic acid co-treated with Cacodylic Acid] results in decreased expression of NLRP9B mRNA (PMID 34876320)
- [sodium arsenate co-treated with sodium arsenite co-treated with monomethylarsonic acid co-treated with Cacodylic Acid] results in increased expression of NMU mRNA (PMID 34876320)
- [sodium arsenate co-treated with sodium arsenite co-treated with monomethylarsonic acid co-treated with Cacodylic Acid] results in decreased expression of NOCT mRNA (PMID 34876320)
- [sodium arsenate co-treated with sodium arsenite co-treated with monomethylarsonic acid co-treated with Cacodylic Acid] results in increased expression of NOMO1 mRNA (PMID 34876320)
- [sodium arsenate co-treated with sodium arsenite co-treated with monomethylarsonic acid co-treated with Cacodylic Acid] results in decreased expression of NPAS4 mRNA (PMID 34876320)
- [sodium arsenate co-treated with sodium arsenite co-treated with monomethylarsonic acid co-treated with Cacodylic Acid] results in increased expression of NPFFR1 mRNA (PMID 34876320)
- [sodium arsenate co-treated with sodium arsenite co-treated with monomethylarsonic acid co-treated with Cacodylic Acid] results in decreased expression of NR0B2 mRNA (PMID 34876320)
- [sodium arsenate co-treated with sodium arsenite co-treated with monomethylarsonic acid co-treated with Cacodylic Acid] results in decreased expression of NT5E mRNA (PMID 34876320)
- [sodium arsenate co-treated with sodium arsenite co-treated with monomethylarsonic acid co-treated with Cacodylic Acid] results in increased expression of NUGGC mRNA (PMID 34876320)
- [sodium arsenate co-treated with sodium arsenite co-treated with monomethylarsonic acid co-treated with Cacodylic Acid] results in increased expression of NXPE3 mRNA (PMID 34876320)
- [sodium arsenate co-treated with sodium arsenite co-treated with monomethylarsonic acid co-treated with Cacodylic Acid] results in increased expression of NXPE4 mRNA (PMID 34876320)
- [sodium arsenate co-treated with sodium arsenite co-treated with monomethylarsonic acid co-treated with Cacodylic Acid] results in decreased expression of NYX mRNA (PMID 34876320)
- [sodium arsenate co-treated with sodium arsenite co-treated with monomethylarsonic acid co-treated with Cacodylic Acid] results in decreased expression of OAS2 mRNA (PMID 34876320)
- [sodium arsenate co-treated with sodium arsenite co-treated with monomethylarsonic acid co-treated with Cacodylic Acid] results in decreased expression of OR10J2 mRNA (PMID 34876320)
- [sodium arsenate co-treated with sodium arsenite co-treated with monomethylarsonic acid co-treated with Cacodylic Acid] results in increased expression of OSR2 mRNA (PMID 34876320)
- [sodium arsenate co-treated with sodium arsenite co-treated with monomethylarsonic acid co-treated with Cacodylic Acid] results in increased expression of OXCT2A mRNA (PMID 34876320)
- [sodium arsenate co-treated with sodium arsenite co-treated with monomethylarsonic acid co-treated with Cacodylic Acid] results in increased expression of P2RY10 mRNA (PMID 34876320)
- [sodium arsenate co-treated with sodium arsenite co-treated with monomethylarsonic acid co-treated with Cacodylic Acid] results in decreased expression of P4HA1 mRNA (PMID 34876320)
- [sodium arsenate co-treated with sodium arsenite co-treated with monomethylarsonic acid co-treated with Cacodylic Acid] results in increased expression of PARVG mRNA (PMID 34876320)
- [sodium arsenate co-treated with sodium arsenite co-treated with monomethylarsonic acid co-treated with Cacodylic Acid] results in increased expression of PAX5 mRNA (PMID 34876320)
- [sodium arsenate co-treated with sodium arsenite co-treated with monomethylarsonic acid co-treated with Cacodylic Acid] results in decreased expression of PAX6 mRNA (PMID 34876320)
- [sodium arsenate co-treated with sodium arsenite co-treated with monomethylarsonic acid co-treated with Cacodylic Acid] results in increased expression of PBP2 mRNA (PMID 34876320)
- [sodium arsenate co-treated with sodium arsenite co-treated with monomethylarsonic acid co-treated with Cacodylic Acid] results in increased expression of PCDH15 mRNA (PMID 34876320)
- [sodium arsenate co-treated with sodium arsenite co-treated with monomethylarsonic acid co-treated with Cacodylic Acid] results in increased expression of PCDHB9 mRNA (PMID 34876320)
- [sodium arsenate co-treated with sodium arsenite co-treated with monomethylarsonic acid co-treated with Cacodylic Acid] results in increased expression of PCDHGB1 mRNA (PMID 34876320)
- [sodium arsenate co-treated with sodium arsenite co-treated with monomethylarsonic acid co-treated with Cacodylic Acid] results in increased expression of PCED1B mRNA (PMID 34876320)
- [sodium arsenate co-treated with sodium arsenite co-treated with monomethylarsonic acid co-treated with Cacodylic Acid] results in increased expression of PCSK9 mRNA (PMID 34876320)
- [sodium arsenate co-treated with sodium arsenite co-treated with monomethylarsonic acid co-treated with Cacodylic Acid] results in decreased expression of PHLDA1 mRNA (PMID 34876320)
- [sodium arsenate co-treated with sodium arsenite co-treated with monomethylarsonic acid co-treated with Cacodylic Acid] results in increased expression of PITX1 mRNA (PMID 34876320)
- [sodium arsenate co-treated with sodium arsenite co-treated with monomethylarsonic acid co-treated with Cacodylic Acid] results in decreased expression of PLA2G2A mRNA (PMID 34876320)
- [sodium arsenate co-treated with sodium arsenite co-treated with monomethylarsonic acid co-treated with Cacodylic Acid] results in increased expression of PLA2G2D mRNA (PMID 34876320)
- [sodium arsenate co-treated with sodium arsenite co-treated with monomethylarsonic acid co-treated with Cacodylic Acid] results in increased expression of PLA2G4F mRNA (PMID 34876320)
- [sodium arsenate co-treated with sodium arsenite co-treated with monomethylarsonic acid co-treated with Cacodylic Acid] results in decreased expression of PLAUR mRNA (PMID 34876320)
- [sodium arsenate co-treated with sodium arsenite co-treated with monomethylarsonic acid co-treated with Cacodylic Acid] results in decreased expression of PLB1 mRNA (PMID 34876320)
- [sodium arsenate co-treated with sodium arsenite co-treated with monomethylarsonic acid co-treated with Cacodylic Acid] results in increased expression of PLD4 mRNA (PMID 34876320)
- [sodium arsenate co-treated with sodium arsenite co-treated with monomethylarsonic acid co-treated with Cacodylic Acid] results in increased expression of PLEK mRNA (PMID 34876320)
- [sodium arsenate co-treated with sodium arsenite co-treated with monomethylarsonic acid co-treated with Cacodylic Acid] results in decreased expression of PLEKHG4 mRNA (PMID 34876320)
- [sodium arsenate co-treated with sodium arsenite co-treated with monomethylarsonic acid co-treated with Cacodylic Acid] results in decreased expression of PLET1 mRNA (PMID 34876320)
- [sodium arsenate co-treated with sodium arsenite co-treated with monomethylarsonic acid co-treated with Cacodylic Acid] results in decreased expression of PLET1OS mRNA (PMID 34876320)
- [sodium arsenate co-treated with sodium arsenite co-treated with monomethylarsonic acid co-treated with Cacodylic Acid] results in decreased expression of PLK3 mRNA (PMID 34876320)
- [sodium arsenate co-treated with sodium arsenite co-treated with monomethylarsonic acid co-treated with Cacodylic Acid] results in increased expression of PLXNC1 mRNA (PMID 34876320)
- [sodium arsenate co-treated with sodium arsenite co-treated with monomethylarsonic acid co-treated with Cacodylic Acid] results in decreased expression of PMAIP1 mRNA (PMID 34876320)
- [sodium arsenate co-treated with sodium arsenite co-treated with monomethylarsonic acid co-treated with Cacodylic Acid] results in decreased expression of PNPLA1 mRNA (PMID 34876320)
- [sodium arsenate co-treated with sodium arsenite co-treated with monomethylarsonic acid co-treated with Cacodylic Acid] results in decreased expression of PNPLA3 mRNA (PMID 34876320)
- [sodium arsenate co-treated with sodium arsenite co-treated with monomethylarsonic acid co-treated with Cacodylic Acid] results in increased expression of POU2AF1 mRNA (PMID 34876320)
- [sodium arsenate co-treated with sodium arsenite co-treated with monomethylarsonic acid co-treated with Cacodylic Acid] results in increased expression of POU2F2 mRNA (PMID 34876320)
- [sodium arsenate co-treated with sodium arsenite co-treated with monomethylarsonic acid co-treated with Cacodylic Acid] results in increased expression of PPP1R16B mRNA (PMID 34876320)
- [sodium arsenate co-treated with sodium arsenite co-treated with monomethylarsonic acid co-treated with Cacodylic Acid] results in increased expression of PRAMEL34 mRNA (PMID 34876320)
- [sodium arsenate co-treated with sodium arsenite co-treated with monomethylarsonic acid co-treated with Cacodylic Acid] results in increased expression of PRR5L mRNA (PMID 34876320)
- [sodium arsenate co-treated with sodium arsenite co-treated with monomethylarsonic acid co-treated with Cacodylic Acid] results in decreased expression of PRSS16 mRNA (PMID 34876320)
- [sodium arsenate co-treated with sodium arsenite co-treated with monomethylarsonic acid co-treated with Cacodylic Acid] results in increased expression of PTGFR mRNA (PMID 34876320)
- [sodium arsenate co-treated with sodium arsenite co-treated with monomethylarsonic acid co-treated with Cacodylic Acid] results in increased expression of PTPN7 mRNA (PMID 34876320)
- [sodium arsenate co-treated with sodium arsenite co-treated with monomethylarsonic acid co-treated with Cacodylic Acid] results in increased expression of PTPRC mRNA (PMID 34876320)
- [sodium arsenate co-treated with sodium arsenite co-treated with monomethylarsonic acid co-treated with Cacodylic Acid] results in increased expression of PTPRCAP mRNA (PMID 34876320)
- [sodium arsenate co-treated with sodium arsenite co-treated with monomethylarsonic acid co-treated with Cacodylic Acid] results in increased expression of QRFPR mRNA (PMID 34876320)
- [sodium arsenate co-treated with sodium arsenite co-treated with monomethylarsonic acid co-treated with Cacodylic Acid] results in increased expression of RAB33A mRNA (PMID 34876320)
- [sodium arsenate co-treated with sodium arsenite co-treated with monomethylarsonic acid co-treated with Cacodylic Acid] results in decreased expression of RAD51C mRNA (PMID 34876320)
- [sodium arsenate co-treated with sodium arsenite co-treated with monomethylarsonic acid co-treated with Cacodylic Acid] results in decreased expression of RADX mRNA (PMID 34876320)
- [sodium arsenate co-treated with sodium arsenite co-treated with monomethylarsonic acid co-treated with Cacodylic Acid] results in increased expression of RASAL3 mRNA (PMID 34876320)
- [sodium arsenate co-treated with sodium arsenite co-treated with monomethylarsonic acid co-treated with Cacodylic Acid] results in increased expression of RASD1 mRNA (PMID 34876320)
- [sodium arsenate co-treated with sodium arsenite co-treated with monomethylarsonic acid co-treated with Cacodylic Acid] results in increased expression of RASGRP3 mRNA (PMID 34876320)
- [sodium arsenate co-treated with sodium arsenite co-treated with monomethylarsonic acid co-treated with Cacodylic Acid] results in decreased expression of RASL11A mRNA (PMID 34876320)
- [sodium arsenate co-treated with sodium arsenite co-treated with monomethylarsonic acid co-treated with Cacodylic Acid] results in decreased expression of RDH16 mRNA (PMID 34876320)
- [sodium arsenate co-treated with sodium arsenite co-treated with monomethylarsonic acid co-treated with Cacodylic Acid] results in decreased expression of RDH16F2 mRNA (PMID 34876320)
- [sodium arsenate co-treated with sodium arsenite co-treated with monomethylarsonic acid co-treated with Cacodylic Acid] results in decreased expression of REC114 mRNA (PMID 34876320)
- [sodium arsenate co-treated with sodium arsenite co-treated with monomethylarsonic acid co-treated with Cacodylic Acid] results in decreased expression of REC8 mRNA (PMID 34876320)
- [sodium arsenate co-treated with sodium arsenite co-treated with monomethylarsonic acid co-treated with Cacodylic Acid] results in increased expression of REEP6 mRNA (PMID 34876320)
- [sodium arsenate co-treated with sodium arsenite co-treated with monomethylarsonic acid co-treated with Cacodylic Acid] results in decreased expression of REG2 mRNA (PMID 34876320)
- [sodium arsenate co-treated with sodium arsenite co-treated with monomethylarsonic acid co-treated with Cacodylic Acid] results in increased expression of REG3B mRNA (PMID 34876320)
- [sodium arsenate co-treated with sodium arsenite co-treated with monomethylarsonic acid co-treated with Cacodylic Acid] results in increased expression of REG3G mRNA (PMID 34876320)
- [sodium arsenate co-treated with sodium arsenite co-treated with monomethylarsonic acid co-treated with Cacodylic Acid] results in decreased expression of RELL2 mRNA (PMID 34876320)
- [sodium arsenate co-treated with sodium arsenite co-treated with monomethylarsonic acid co-treated with Cacodylic Acid] results in increased expression of RETNLA mRNA (PMID 34876320)
- [sodium arsenate co-treated with sodium arsenite co-treated with monomethylarsonic acid co-treated with Cacodylic Acid] results in decreased expression of RGL3 mRNA (PMID 34876320)
- [sodium arsenate co-treated with sodium arsenite co-treated with monomethylarsonic acid co-treated with Cacodylic Acid] results in decreased expression of RGS1 mRNA (PMID 34876320)
- [sodium arsenate co-treated with sodium arsenite co-treated with monomethylarsonic acid co-treated with Cacodylic Acid] results in increased expression of RHOH mRNA (PMID 34876320)
- [sodium arsenate co-treated with sodium arsenite co-treated with monomethylarsonic acid co-treated with Cacodylic Acid] results in decreased expression of RIPK3 mRNA (PMID 34876320)
- [sodium arsenate co-treated with sodium arsenite co-treated with monomethylarsonic acid co-treated with Cacodylic Acid] results in increased expression of RIPOR2 mRNA (PMID 34876320)
- [sodium arsenate co-treated with sodium arsenite co-treated with monomethylarsonic acid co-treated with Cacodylic Acid] results in increased expression of RNASE6 mRNA (PMID 34876320)
- [sodium arsenate co-treated with sodium arsenite co-treated with monomethylarsonic acid co-treated with Cacodylic Acid] results in decreased expression of RNF225 mRNA (PMID 34876320)
- [sodium arsenate co-treated with sodium arsenite co-treated with monomethylarsonic acid co-treated with Cacodylic Acid] results in decreased expression of RNF24 mRNA (PMID 34876320)
- [sodium arsenate co-treated with sodium arsenite co-treated with monomethylarsonic acid co-treated with Cacodylic Acid] results in increased expression of ROS1 mRNA (PMID 34876320)
- [sodium arsenate co-treated with sodium arsenite co-treated with monomethylarsonic acid co-treated with Cacodylic Acid] affects the expression of RPPH1 mRNA (PMID 34876320)
- [sodium arsenate co-treated with sodium arsenite co-treated with monomethylarsonic acid co-treated with Cacodylic Acid] results in decreased expression of RSKR mRNA (PMID 34876320)
- [sodium arsenate co-treated with sodium arsenite co-treated with monomethylarsonic acid co-treated with Cacodylic Acid] results in increased expression of RUBCNL mRNA (PMID 34876320)
- [sodium arsenate co-treated with sodium arsenite co-treated with monomethylarsonic acid co-treated with Cacodylic Acid] results in increased expression of RYR1 mRNA (PMID 34876320)
- [sodium arsenate co-treated with sodium arsenite co-treated with monomethylarsonic acid co-treated with Cacodylic Acid] results in increased expression of RYR3 mRNA (PMID 34876320)
- [sodium arsenate co-treated with sodium arsenite co-treated with monomethylarsonic acid co-treated with Cacodylic Acid] results in increased expression of S100G mRNA (PMID 34876320)
- [sodium arsenate co-treated with sodium arsenite co-treated with monomethylarsonic acid co-treated with Cacodylic Acid] results in increased expression of S1PR4 mRNA (PMID 34876320)
- [sodium arsenate co-treated with sodium arsenite co-treated with monomethylarsonic acid co-treated with Cacodylic Acid] results in increased expression of SACS mRNA (PMID 34876320)
- [sodium arsenate co-treated with sodium arsenite co-treated with monomethylarsonic acid co-treated with Cacodylic Acid] results in increased expression of SAMD4 mRNA (PMID 34876320)
- [sodium arsenate co-treated with sodium arsenite co-treated with monomethylarsonic acid co-treated with Cacodylic Acid] results in increased expression of SAMSN1 mRNA (PMID 34876320)
- [sodium arsenate co-treated with sodium arsenite co-treated with monomethylarsonic acid co-treated with Cacodylic Acid] results in increased expression of SASH3 mRNA (PMID 34876320)
- [sodium arsenate co-treated with sodium arsenite co-treated with monomethylarsonic acid co-treated with Cacodylic Acid] results in increased expression of SCEL mRNA (PMID 34876320)
- [sodium arsenate co-treated with sodium arsenite co-treated with monomethylarsonic acid co-treated with Cacodylic Acid] results in increased expression of SCN4A mRNA (PMID 34876320)
- [sodium arsenate co-treated with sodium arsenite co-treated with monomethylarsonic acid co-treated with Cacodylic Acid] results in decreased expression of SECTM1A mRNA (PMID 34876320)
- [sodium arsenate co-treated with sodium arsenite co-treated with monomethylarsonic acid co-treated with Cacodylic Acid] results in increased expression of SELL mRNA (PMID 34876320)
- [sodium arsenate co-treated with sodium arsenite co-treated with monomethylarsonic acid co-treated with Cacodylic Acid] results in decreased expression of SEMA7A mRNA (PMID 34876320)
- [sodium arsenate co-treated with sodium arsenite co-treated with monomethylarsonic acid co-treated with Cacodylic Acid] results in increased expression of SERPINA1B mRNA (PMID 34876320)
- [sodium arsenate co-treated with sodium arsenite co-treated with monomethylarsonic acid co-treated with Cacodylic Acid] results in decreased expression of SERPINC1 mRNA (PMID 34876320)
- [sodium arsenate co-treated with sodium arsenite co-treated with monomethylarsonic acid co-treated with Cacodylic Acid] results in increased expression of SERPINF2 mRNA (PMID 34876320)
- [sodium arsenate co-treated with sodium arsenite co-treated with monomethylarsonic acid co-treated with Cacodylic Acid] results in increased expression of SFRP4 mRNA (PMID 34876320)
- [sodium arsenate co-treated with sodium arsenite co-treated with monomethylarsonic acid co-treated with Cacodylic Acid] results in decreased expression of SGK1 mRNA (PMID 34876320)
- [sodium arsenate co-treated with sodium arsenite co-treated with monomethylarsonic acid co-treated with Cacodylic Acid] results in increased expression of SH3D21 mRNA (PMID 34876320)
- [sodium arsenate co-treated with sodium arsenite co-treated with monomethylarsonic acid co-treated with Cacodylic Acid] results in decreased expression of SHROOM4 mRNA (PMID 34876320)
- [sodium arsenate co-treated with sodium arsenite co-treated with monomethylarsonic acid co-treated with Cacodylic Acid] results in increased expression of SIGLECG mRNA (PMID 34876320)
- [sodium arsenate co-treated with sodium arsenite co-treated with monomethylarsonic acid co-treated with Cacodylic Acid] results in increased expression of SLAMF1 mRNA (PMID 34876320)
- [sodium arsenate co-treated with sodium arsenite co-treated with monomethylarsonic acid co-treated with Cacodylic Acid] results in increased expression of SLAMF6 mRNA (PMID 34876320)
- [sodium arsenate co-treated with sodium arsenite co-treated with monomethylarsonic acid co-treated with Cacodylic Acid] results in increased expression of SLAMF7 mRNA (PMID 34876320)
- [sodium arsenate co-treated with sodium arsenite co-treated with monomethylarsonic acid co-treated with Cacodylic Acid] results in decreased expression of SLC10A1 mRNA (PMID 34876320)
- [sodium arsenate co-treated with sodium arsenite co-treated with monomethylarsonic acid co-treated with Cacodylic Acid] results in decreased expression of SLC10A6 mRNA (PMID 34876320)
- [sodium arsenate co-treated with sodium arsenite co-treated with monomethylarsonic acid co-treated with Cacodylic Acid] results in increased expression of SLC13A1 mRNA (PMID 34876320)
- [sodium arsenate co-treated with sodium arsenite co-treated with monomethylarsonic acid co-treated with Cacodylic Acid] results in increased expression of SLC14A1 mRNA (PMID 34876320)
- [sodium arsenate co-treated with sodium arsenite co-treated with monomethylarsonic acid co-treated with Cacodylic Acid] results in decreased expression of SLC15A5 mRNA (PMID 34876320)
- [sodium arsenate co-treated with sodium arsenite co-treated with monomethylarsonic acid co-treated with Cacodylic Acid] results in decreased expression of SLC16A8 mRNA (PMID 34876320)
- [sodium arsenate co-treated with sodium arsenite co-treated with monomethylarsonic acid co-treated with Cacodylic Acid] results in decreased expression of SLC26A2 mRNA (PMID 34876320)
- [sodium arsenate co-treated with sodium arsenite co-treated with monomethylarsonic acid co-treated with Cacodylic Acid] results in decreased expression of SLC27A3 mRNA (PMID 34876320)
